Target: RAB40A
Organism: Homo sapiens
Identifier: Q8WXH6
Protein name: Ras-related protein Rab-40A

Regulation collected from pathway and interaction resources:
AR (Androgen receptor) regulates transcription of RAB40A [HTRIdb; PMID 20610535]

Intercellular roles and location: intracellular, plasma membrane